Organism: Homo sapiens
Source: DIANA-TarBase

Experimentally supported targets (451):
AASDHPPT, ABCB1, ABCB6, ABHD13, ACER3, ACO1, ACOT11, AFAP1, ALG13, AMMECR1L, AMPD3, ANKEF1, ANKRD11, ANKRD13A, ANKRD13B, ANKRD17, ANKRD28, ANO5, ANXA5, AP1G1, AP2B1, APC, ARCN1, ARID2, ARL5B,
ARNT, ARPC2, ARSB, ASTE1, ATAD2, ATAD2B, ATG9A, ATM, ATP11B, ATP2B4, ATP6V1A, BAG6, BAK1, BAX, BBX, BCL9L, BMF, BMPER, BNIP2, BRI3BP, BRWD3, BST2, BTBD7, BTG2, BUB1,
C21orf91, C2orf68, CACUL1, CALM3, CAND1, CAPRIN1, CASP7, CASP8, CAV2, CAVIN1, CBX6, CCNB1IP1, CCND2, CCNI2, CCNT2, CCPG1, CCSAP, CCSER1, CD248, CD276, CD93, CDC42, CDK6, CDKN1A, CEMIP,
CEMIP2, CFAP20, CFAP91, CHDH, CHIC2, CHM, CHST10, CHTOP, CLDN1, CLMN, CNN2, CNOT1, COL15A1, COL19A1, COL1A1, COL1A2, COL21A1, COL3A1, COL4A5, COL5A1, COL5A2, COL5A3, COL6A1, COL6A2, COL6A3,
COL7A1, CORO1C, COX7A2L, CPEB3, CPSF7, CPT2, CRYBG1, CSNK1G1, CTDSPL2, CTNND1, CUEDC1, CYCS, DCTN1, DDOST, DDX17, DDX21, DDX3X, DDX3Y, DENND4A, DHX16, DHX9, DIAPH2, DICER1, DNM3, DNMT3A,
DOT1L, DPYSL2, DTWD2, DUSP2, DYNLT1, E2F7, EEFSEC, EFTUD2, EHD2, EIF2S1, EIF5A2, ELN, ELOVL4, EMP1, ERAP1, ERC1, ERCC6, FAM120A, FAM13B, FAM167A, FAM193B, FAN1, FAT1, FBN1, FBN2,
FBXW2, FBXW7, FEM1B, FITM2, FNDC3B, FOXO3, FRS2, FSAF1, FSTL1, FZD5, GAN, GARRE1, GDA, GID8, GIGYF2, GIT2, GLG1, GLUD2, GPCPD1, GPI, GPX7, H2BC8, HAS2, HBP1, HDAC4,
HECTD4, HELZ, HERC1, HINT3, HIPK1, HIVEP3, HMGCLL1, HMGCR, HNRNPF, HYCC1, IARS2, IBTK, IFI16, IFT70B, INSIG1, IREB2, ISG20L2, ITGA5, ITPRIPL2, JMJD1C, KCNJ6, KCTD20, KCTD5, KDM5B, KIAA1586,
KLF12, KLF4, KMT5B, KMT5C, LAMA2, LAMC1, LAMC2, LAMTOR1, LARS1, LATS1, LDAF1, LIF, LIMA1, LMNB1, LOXL2, LPAR1, LRIG3, LTN1, LUZP1, MACC1, MACROH2A1, MAFB, MAGOHB, MAP4K4, MAPK6,
MAPK8, MARCHF1, MARK3, MAZ, MBD4, MCCC2, MCL1, MDM2, MED13L, MEF2C, MEST, MGAT4A, MIB1, MICB, MKI67, MLXIP, MMP16, MMP2, MMP24, MOB1A, MORF4L1, MORF4L2, MPHOSPH9, MPZL3, MRPL17,
MRPL50, MSL3, MTHFD2, MTSS2, NAV1, NAV3, NBEA, NDST1, NEXMIF, NFIB, NKTR, NOL11, NOP58, NOTCH2, NOVA1, NPC1, NRAS, NRBP1, NREP, NRIP1, NSD1, NUCKS1, NUDT3, NUFIP2, NXF1,
NYAP2, OBSL1, OSTC, OTULIN, P3H1, PAG1, PALM2AKAP2, PAN2, PANK3, PCDHA9, PCGF3, PCSK5, PDCD4, PDCL, PDE7B, PDHB, PFKM, PI15, PIAS2, PIGS, PIK3R1, PIKFYVE, PIM2, PLAG1, PM20D2,
PMP22, POLR3B, POMGNT1, POU2F2, PPP1R15B, PRDM1, PRMT6, PRPF40A, PTEN, PTP4A1, PTPRM, PTX3, R3HDM4, RALGPS1, RBM12, RBM28, RCAN3, REL, RELA, REV1, REV3L, RFX6, RGS1, RIC1, RIT1,
RLF, RMND5A, RNF122, RNF123, RNF138, RNF141, RNF152, RNF168, RNF19A, RORA, RP11-407N17.3, RUNDC1, RUSC1, SACK1H, SAMTOR, SASH1, SBNO1, SC5D, SCAF11, SEC23A, SEC31A, SERPINB9, SERPINH1, SESTD1, SH3GL1,
SH3PXD2A, SH3PXD2B, SIKE1, SKI, SLC16A1, SLC16A3, SLC25A13, SLC25A17, SLC25A5, SLC2A3, SLC31A1, SLC35B4, SLC39A9, SLC41A3, SLC43A2, SMAD2, SMARCA1, SMARCC1, SMS, SND1, SNX11, SOWAHC, SOX12, SPAG9, SPARC,
SPDL1, SPEN, SPTAN1, SPTLC2, SRPX, SS18L1, STK38L, STMN2, STMP1, STRN, STX12, STX16, SWAP70, SYT16, SYT7, TACC1, TAF11, TASOR, TASOR2, TET2, TET3, TFAP2C, TGFB2, THAP2, THEMIS2,
THOP1, TKT, TMED2, TMEM123, TMEM127, TMEM178B, TMTC3, TNFAIP3, TNFRSF1A, TNRC18, TNRC6A, TOP2A, TPK1, TPM1, TRAM2, TRIM44, TSPAN1, TSPAN14, TSPAN8, TUBD1, TUBGCP3, TUT7, URGCP, USP10, USP37,
VCL, VCPKMT, VDAC1, VEGFA, VPS13A, VPS37C, WDFY1, WDHD1, WDR41, XKR7, XPNPEP1, YBX3, ZBTB41, ZBTB5, ZFP36, ZFP36L1, ZFYVE26, ZMIZ1, ZNF200, ZNF282, ZNF292, ZNF318, ZNF518A, ZNF518B, ZRANB1,
ZSCAN25

microRNA: hsa-miR-29c-3p
